MNXR171119: reaction in the MetaNetX namespace

Reaction: UDP + H(+) + a neolactoside IV(3)-beta-GlcNAc-nLc4Cer = UDP-N-acetyl-alpha-D-glucosamine + a neolactoside nLc4Cer
Mass and charge balanced.
Compounds:
- UDP (MNXM1102128; chebi:58223), C9H11N2O12P2, charge -3, SMILES O=C1C=CN([C@@H]2O[C@H](COP(=O)([O-])OP(=O)([O-])[O-])[C@@H](O)[C@H]2O)C(=O)N1
- H(+) (MNXM1; mnx:PROTON), H, charge 1, SMILES [H+]
- a neolactoside IV(3)-beta-GlcNAc-nLc4Cer (MNXM743172; chebi:144378), C38H63N3O28*2, charge 0, SMILES [*]C(=O)N[C@@H](CO[C@@H]1O[C@H](CO)[C@@H](O[C@@H]2O[C@H](CO)[C@H](O)[C@H](O[C@@H]3O[C@H](CO)[C@@H](O[C@@H]4O[C@H](CO)[C@H](O)[C@H](O[C@@H]5O[C@H](CO)[C@@H](O)[C@H](O)[C@H]5NC(C)=O)[C@H]4O)[C@H](O)[C@H]3NC(C)=O)[C@H]2O)[C@H](O)[C@H]1O)[C@@H]([*])O
- UDP-N-acetyl-alpha-D-glucosamine (MNXM1104529; chebi:57705), C17H25N3O17P2, charge -2, SMILES CC(=O)N[C@H]1[C@@H](OP(=O)([O-])OP(=O)([O-])OC[C@H]2O[C@@H](N3C=CC(=O)NC3=O)[C@H](O)[C@@H]2O)O[C@H](CO)[C@@H](O)[C@@H]1O
- a neolactoside nLc4Cer (MNXM162661; chebi:90376), C30H50N2O23*2, charge 0, SMILES [*]C(=O)N[C@@H](CO[C@@H]1O[C@H](CO)[C@@H](O[C@@H]2O[C@H](CO)[C@H](O)[C@H](O[C@@H]3O[C@H](CO)[C@@H](O[C@@H]4O[C@H](CO)[C@H](O)[C@H](O)[C@H]4O)[C@H](O)[C@H]3NC(C)=O)[C@H]2O)[C@H](O)[C@H]1O)[C@@H]([*])O

The same reaction in each source database:
- Rhea 58464: a neolactoside nLc4Cer + UDP-N-acetyl-alpha-D-glucosamine = a neolactoside IV(3)-beta-GlcNAc-nLc4Cer + UDP + H(+)
